Phytochemicals in Skeletal Muscle Health: Effects of Curcumin (from Curcuma longa Linn) and Sulforaphane (from Brassicaceae) on Muscle Function, Recovery and Therapy of Muscle Atrophy
Phytochemicals in Skeletal Muscle Health: Effects of Curcumin (from Curcuma longa Linn) and Sulforaphane (from Brassicaceae) on Muscle Function, Recovery and Therapy of Muscle Atrophy. Nancy Vargas-Mendoza, et al. Plants (Basel). 2022 Oct;11(19):2517. PMC9573421, F5

(a) Sulforaphane effects on Nrf2 signaling pathway. Sulforaphane promotes dissociation of Nrf2 from its negative regulator Keap1 leading to nuclear translocation and binding to the specific DNA sequence antioxidant response element (ARE) within small musculo-aponeurotic fibrosarcoma proteins (sMaf) inducing the antioxidant protein expression. (b) Effects of sulforaphane on skeletal muscle. Sulforaphane inhibits NF-κB inflammatory signaling and reduces muscle oxidative damage biomarkers such malonaldehyde (MDA), lactate dehydrogenase (LDH), and creatin phospho-kinase (CPK). Sulforaphane is capable of promoting mitochondrial biogenesis, improving aerobic endurance capacity, and enhancing satellite cell activation and proliferation. Created with BioRender.com.

Automatic matches of the figure's words to Homo sapiens gene names (unchecked): CUL3, RBX1, KEAP1, IL1B
